MNXR193147: reaction in the MetaNetX namespace

Reaction: (25R)-3-oxocholest-4-en-26-oate + NADH + 2 H(+) = (25R)-3-oxocholest-4-en-26-al + NAD(+) + H2O
Mass and charge balanced.
Compounds:
- (25R)-3-oxocholest-4-en-26-oate (MNXM100988; chebi:71570), C27H41O3, charge -1, SMILES C[C@H](CCC[C@@H](C)[C@H]1CC[C@H]2[C@@H]3CCC4=CC(=O)CC[C@]4(C)[C@H]3CC[C@]12C)C(=O)[O-]
- NADH (MNXM10; chebi:57945), C21H27N7O14P2, charge -2, SMILES NC(=O)C1=CN([C@@H]2O[C@H](COP(=O)([O-])OP(=O)([O-])OC[C@H]3O[C@@H](N4C=NC5=C4N=CN=C5N)[C@H](O)[C@@H]3O)[C@@H](O)[C@H]2O)C=CC1
- H(+) (MNXM1; mnx:PROTON), H, charge 1, SMILES [H+]
- (25R)-3-oxocholest-4-en-26-al (MNXM145953; chebi:83862), C27H42O2, charge 0, SMILES C[C@H](CCC[C@@H](C)C=O)[C@H]1CC[C@H]2[C@@H]3CCC4=CC(=O)CC[C@]4(C)[C@H]3CC[C@]12C
- NAD(+) (MNXM8; chebi:57540), C21H26N7O14P2, charge -1, SMILES NC(=O)C1=CC=C[N+]([C@@H]2O[C@H](COP(=O)([O-])OP(=O)([O-])OC[C@H]3O[C@@H](N4C=NC5=C4N=CN=C5N)[C@H](O)[C@@H]3O)[C@@H](O)[C@H]2O)=C1
- H2O (WATER; mnx:WATER), H2O, charge 0, SMILES [H]O[H]
EC numbers: 1.2.1

The same reaction in each source database:
- MetaCyc RXN-21459: (25R)-26-oxocholest-4-en-3-one + H2O + NAD+ => (25R)-3-oxocholest-4-en-26-oate + NADH + 2 H+
